Possible Homo sapiens genes, matched automatically to the figure's text: VAMP2, AP2A2, SYT1, AP2S1, UNC13A, STX1A, CPLX1, NSF, SNAP25, RAB3A, STXBP1, NAPA, RIMS1, DNM1, SLC17A6, SLC17A7, AP2M1, CACNA1A, CACNA1B

Caption: Regulation of the synaptic vesicle cycle pathway by SE in OVX with (CES)/without (COS) E2-replacement with respect to their non-SE counterparts (CEN and CON). Note that in oil-injected animals (A) the vesicle cycle was altered by SE in all phases but only few genes were affected in animals with E2 replacement (B).
Paper: Estrogen Protects Neurotransmission Transcriptome During Status Epilepticus. Dumitru A. Iacobas, et al. Front Neurosci. 2018;12:332. PMC6019481, F9
Pathway figure: Regulation of the synaptic vesicle cycle pathway by SE in OVX with (CES)/without (COS) E2-replacement with respect to their non-SE counterparts (CEN and CON)
